Organism: Homo sapiens

Regulation collected from pathway and interaction resources:
EWSR1 (RNA-binding protein EWS) induces transcription of [this gene product] [ExTRI, NTNU.Curated; PMID 12874036, 16537893]
FLI1 (Friend leukemia integration 1 transcription factor) induces transcription of [this gene product] [ExTRI, NTNU.Curated, RegNetwork, TRED, DoRothEA confidence D; PMID 12874036, 16537893]
FOSB+JUN complex induces transcription of [this gene product] [ExTRI, NTNU.Curated; PMID 12874036, 16537893]
FOSB+JUNB complex induces transcription of [this gene product] [ExTRI, NTNU.Curated; PMID 12874036, 16537893]
FOSB+JUND complex induces transcription of [this gene product] [ExTRI, NTNU.Curated; PMID 12874036, 16537893]
FOSL1+JUN complex induces transcription of [this gene product] [ExTRI, NTNU.Curated; PMID 12874036, 16537893]
FOSL1+JUNB complex induces transcription of [this gene product] [ExTRI, NTNU.Curated; PMID 12874036, 16537893]
FOSL1+JUND complex induces transcription of [this gene product] [ExTRI, NTNU.Curated; PMID 12874036, 16537893]
FOSL2+JUN complex induces transcription of [this gene product] [ExTRI, NTNU.Curated; PMID 12874036, 16537893]
FOSL2+JUNB complex induces transcription of [this gene product] [ExTRI, NTNU.Curated; PMID 12874036, 16537893]
FOSL2+JUND complex induces transcription of [this gene product] [ExTRI, NTNU.Curated; PMID 12874036, 16537893]
FOS+JUN complex induces transcription of [this gene product] [ExTRI, NTNU.Curated; PMID 12874036, 16537893]
FOS+JUNB complex induces transcription of [this gene product] [ExTRI, NTNU.Curated; PMID 12874036, 16537893]
FOS+JUND complex induces transcription of [this gene product] [ExTRI, NTNU.Curated; PMID 12874036, 16537893]
JUN complex induces transcription of [this gene product] [ExTRI, NTNU.Curated; PMID 12874036, 16537893]
JUNB complex induces transcription of [this gene product] [ExTRI, NTNU.Curated; PMID 12874036, 16537893]
JUNB+JUND complex induces transcription of [this gene product] [ExTRI, NTNU.Curated; PMID 12874036, 16537893]
JUND complex induces transcription of [this gene product] [ExTRI, NTNU.Curated; PMID 12874036, 16537893]
JUN+JUNB complex induces transcription of [this gene product] [ExTRI, NTNU.Curated; PMID 12874036, 16537893]
JUN+JUND complex induces transcription of [this gene product] [ExTRI, NTNU.Curated; PMID 12874036, 16537893]
NFKB1 complex induces transcription of [this gene product] [ExTRI, TRRUST; PMID 16397116, 20544543]
NFKB1+NFKB2 complex induces transcription of [this gene product] [ExTRI, TRRUST; PMID 16397116, 20544543]
NFKB1+REL complex induces transcription of [this gene product] [ExTRI, TRRUST; PMID 16397116, 20544543]
NFKB1+RELA complex induces transcription of [this gene product] [ExTRI, TRRUST; PMID 16397116, 20544543]
NFKB1+RELB complex induces transcription of [this gene product] [ExTRI, TRRUST; PMID 16397116, 20544543]
NFKB2 complex induces transcription of [this gene product] [ExTRI, TRRUST; PMID 16397116, 20544543]
NFKB2+REL complex induces transcription of [this gene product] [ExTRI, TRRUST; PMID 16397116, 20544543]
NFKB2+RELA complex induces transcription of [this gene product] [ExTRI, TRRUST; PMID 16397116, 20544543]
NFKB2+RELB complex induces transcription of [this gene product] [ExTRI, TRRUST; PMID 16397116, 20544543]
REL complex induces transcription of [this gene product] [ExTRI, TRRUST; PMID 16397116, 20544543]
RELA complex induces transcription of [this gene product] [ExTRI, TRRUST; PMID 16397116, 20544543]
RELA (Transcription factor p65) induces transcription of [this gene product] [ExTRI, TRRUST, DoRothEA confidence D; PMID 16397116, 20544543]
RELA+RELB complex induces transcription of [this gene product] [ExTRI, TRRUST; PMID 16397116, 20544543]
RELB complex induces transcription of [this gene product] [ExTRI, TRRUST; PMID 16397116, 20544543]
REL+RELA complex induces transcription of [this gene product] [ExTRI, TRRUST; PMID 16397116, 20544543]
REL+RELB complex induces transcription of [this gene product] [ExTRI, TRRUST; PMID 16397116, 20544543]
AR (Androgen receptor) regulates transcription of [this gene product] [HTRIdb; PMID 20610535]
E2F4 (Transcription factor E2F4) regulates transcription of [this gene product] [HTRIdb; PMID 17531812]
FOS (Protein c-Fos) induces transcription of [this gene product] [ENCODE-proximal, ExTRI, NTNU.Curated, PAZAR, DoRothEA confidence D; PMID 16537893]
FOXP3 (Forkhead box protein P3) regulates transcription of [this gene product] [HTRIdb; PMID 20554955]
IRF1 (Interferon regulatory factor 1) induces transcription of [this gene product] [ExTRI, NTNU.Curated; PMID 20544543]
JUN (Transcription factor Jun) induces transcription of [this gene product] [NTNU.Curated; PMID 12874036]
NFKB1 (Nuclear factor NF-kappa-B p105 subunit) induces transcription of [this gene product] [TRRUST, DoRothEA confidence D; PMID 20544543]
STAT1 (Signal transducer and activator of transcription 1-alpha/beta) induces transcription of [this gene product] [ExTRI, PAZAR, TRRUST, DoRothEA confidence A; PMID 20544543]
TFE3 (Transcription factor E3) induces transcription of [this gene product] [ExTRI, NTNU.Curated; PMID 23288701]
TP53 (Cellular tumor antigen p53) represses transcription of [this gene product] [ExTRI, NTNU.Curated; PMID 11559567]

Intercellular roles and location: intracellular, transmembrane

Target: UPP1
Identifier: Q16831
Protein name: Uridine phosphorylase 1